dme-miR-92a-3p
Drosophila melanogaster, miRTarBase

Content: experimentally tested microRNA to target interactions; genes are those of the organism named

Repressed targets with strong evidence (2):
- Khc-73 (Kinesin heavy chain 73): Luciferase reporter assay, Immunohistochemistry (IHC); PMID 32737186
- sha (shavenoid): GFP reporter assay; PMID 23051640
